MNXR161863: Phospholipid: diacylglycerol acyltransferase (18:1(9Z)/16:0/16:0)

Reaction: Phosphatidylethanolamine(18:1(9Z)/16:0) + 1,2-Diacyl-sn-glycerol (1-(9Z)-octadecenoyl,2-hexadecanoyl, 18:1(9Z)/16:0) = Triacylglycerol (18:1(9Z)/16:0/16:0) + 1-Oleoylglycerophosphoethanolamine (Delta 9)
Not balanced or not checked.
Compounds:
- Phosphatidylethanolamine(18:1(9Z)/16:0) (MNXM1093876; biggM:pe1819Z160)
- 1,2-Diacyl-sn-glycerol (1-(9Z)-octadecenoyl,2-hexadecanoyl, 18:1(9Z)/16:0) (MNXM146745; biggM:12dgr1819Z160)
- Triacylglycerol (18:1(9Z)/16:0/16:0) (MNXM1094214; biggM:tag1819Z160160)
- 1-Oleoylglycerophosphoethanolamine (Delta 9) (MNXM9584; biggM:peole_hs), C23H46NO7P, charge 0, SMILES CCCCCCCC/C=C/CCCCCCCC(=O)OCC(O)COP(=O)(O)OCCN

The same reaction in each source database:
- BiGG PLDAGAT_OLE_PALM_PALM_PE_13_c (Phospholipid: diacylglycerol acyltransferase (18:1(9Z)/16:0/16:0)): 1-Acyl-sn-glycero-3-phosphoethanolamine (n-C18:1) + Triacylglycerol (18:1(9Z)/16:0/16:0) = 1,2-Diacyl-sn-glycerol (1-(9Z)-octadecenoyl,2-hexadecanoyl, 18:1(9Z)/16:0) + Phosphatidylethanolamine(18:1(9Z)/16:0)
